Peptide Oxidation Leading to Hypertension
Adverse outcome pathway 149, AOP-Wiki. Short name: Hypertension
OECD status: Under Development

Abstract:
Hypertension is a cardiovascular risk factor that has a profound influence on cardiovascular morbidity and mortality. While good progress has been made in terms of identifying and managing this risk factor for patient care, methods to assess the potential of chemical compounds to induce hypertension, or to assess the efficacy of consumer products (e.g. e-cigarettes, tobacco heating products) targeted at reducing disease burden remain largely limited to epidemiological associations and in vivo studies.
Here we present the supporting information on an AOP describing how vascular endothelial peptide oxidation leads to hypertension via perturbation of endothelial nitric oxide (NO) bioavailability. The molecular initiating event is oxidation of amino acid (AA) residues on critical peptides of the NO pathway, notably protein kinase B (AKT), guanosine triphosphate cyclohydrolase-1 (GTPCH-1), endothelial nitric oxide synthase (eNOS), and also the cellular ROS scavenger; glutathione. Oxidation of the enzymic components of the pathway lead to reduced expression of the phosphorylated proteins, and protein loss via proteasomal degradation. Oxidation of reduced glutathione to GSSG promotes bonding of GSSG to critical AA residues on eNOS, and the reduced expression of GTPCH-1 reduces bioavailability of tetrahydrobiopterin (BH4), both of which lead to uncoupling of eNOS (reduced NO production, increased superoxide production). The combination of these molecular events lead to reduced bioavailabilty of NO, which in turn reduces the potential for vasodilation and shifts the balance of vascular tone towards vasoconstriction. Repeated perturbation of this pathway via chronic exposure to toxicants, ultimately increases vascular resistance and contributes towards the development of hypertension.
The evidence supporting the AOP is strong from the molecular level up to impaired vasodilation, however there is a knowledge gap concerning the magnitude of contribution of this mechanism towards the development of hypertension, given the complexity of the disorder. Further AOPs are likely required to characterise the contribution of competing/promoting mechanisms which alter vascular tone towards chronic vasoconstriction.
With respect to the regulatory context, the AOP is of relevance to the risk assessment of airborne pollutants and other chronically inhaled toxicants which affect vascular endothelial cells. Additionally, acute and chronic exposure to aerosols generated by alternative tobacco products and nicotine delivery devices are poorly understood with respect to their impact on cardiovascular disease risk. Reliable in vitro models and human clinical biomarkers would help to inform regulatory decision-making with respect to understanding the potential cardiovascular health impacts of these novel products.

Events in order:
1. Molecular initiating event: Peptide Oxidation [molecular level]
2. Key event: KE1 : S-Glutathionylation, eNOS [molecular level]
3. Key event: KE2 : Decrease, GTPCH-1 [cellular level]
4. Key event: KE5 : Decrease, AKT/eNOS activity [cellular level]
5. Key event: KE3 : Decrease, Tetrahydrobiopterin [cellular level]
6. Key event: KE4 : Uncoupling, eNOS [cellular level]
7. Key event: KE6 : Depletion, Nitric Oxide [cellular level]
8. Key event: KE7 : Impaired, Vasodilation [organ level]
9. Key event: KE8 : Increase, Vascular Resistance [organ level]
10. Adverse outcome: Hypertension [individual level]

Causal links:
- Peptide Oxidation leads to KE2 : Decrease, GTPCH-1 (adjacent, evidence moderate, quantitative understanding low)
- Peptide Oxidation leads to KE5 : Decrease, AKT/eNOS activity (adjacent, evidence high, quantitative understanding moderate)
- Peptide Oxidation leads to KE1 : S-Glutathionylation, eNOS (adjacent, evidence moderate, quantitative understanding low)
- KE1 : S-Glutathionylation, eNOS leads to KE4 : Uncoupling, eNOS (adjacent, evidence high, quantitative understanding moderate)
- KE2 : Decrease, GTPCH-1 leads to KE3 : Decrease, Tetrahydrobiopterin (adjacent, evidence high, quantitative understanding high)
- KE5 : Decrease, AKT/eNOS activity leads to KE6 : Depletion, Nitric Oxide (adjacent, evidence high, quantitative understanding high)
- KE3 : Decrease, Tetrahydrobiopterin leads to KE4 : Uncoupling, eNOS (adjacent, evidence high, quantitative understanding high)
- KE4 : Uncoupling, eNOS leads to KE6 : Depletion, Nitric Oxide (adjacent, evidence high, quantitative understanding high)
- KE6 : Depletion, Nitric Oxide leads to KE7 : Impaired, Vasodilation (adjacent, evidence high, quantitative understanding moderate)
- KE7 : Impaired, Vasodilation leads to KE8 : Increase, Vascular Resistance (adjacent, evidence moderate, quantitative understanding low)
- KE8 : Increase, Vascular Resistance leads to Hypertension (adjacent, evidence moderate, quantitative understanding low)

Prototypical stressors: Reactive oxygen species

Taxa (evidence): human (high), mouse (moderate), rat (moderate), cow (moderate)
Life stages: All life stages
Sex: Unspecific

Background:
The motivation for the AOP development, a deeper explaination of the underlying biology, and KE/KER assessments can be found in Lowe et al. 2017.
Originally, "oxidative stress" was proposed as the MIE for this AOP. Upon discussion with EAGMST, it was suggested to use a term that is more representative of the mechanism of action, hence "peptide oxidation" is proposed instead. All references to "oxidative stress" within this wiki are made within the context that localised conditions conducive to oxidative damage within the vascular endothelium would trigger the revised MIE, and are limited to the peptide targets named within the AOP; namely GSH, GTPCH1, AKT and eNOS (although other redox sensitive peptides are undoubtedly affected also).
The mechanisms of potentially deleterious peptide oxidation by ROS/RNS are discussed by Berlett and Stadtman (1997) in the context of health effects. References to "oxidative stress" within this wiki are made with this context in mind.

Domain of applicability:
Life Stage Applicability, Taxonomic Applicability, Sex Applicability
Elaborate on the domains of applicability listed in the summary section above. Specifically, provide the literature supporting, or excluding, certain domains.
This proposed AOP is applicable to males and females, however a single study did suggest that KE responses may vary with sex (Scotland et al. 2005).
The AOP is relevant for all life stages, as vascular oxidative stress (a common cause of the MIE) can occur at all life stages. However, the AO via this mechanism is likely limited to adults, due to a loss of vaso-protective mechanisms with age (a major risk factor) and cardiovascular re-modelling over time. Hypertension is known to occur in adolescents and children, however the condition can be due to a variety of causes, such as renal disease and cardiovascular complications in early life. For example, persistant pulmonary hypertension is a consequence of failed pulmonary vascular transition at birth and leads to pulmonary hypertension with shunting of deoxygenated blood across the ductus arteriosus and foramen ovale, resulting in severe hypoxemia. The condition is improved by administration of nitric oxide by inhalation (Lai et al. 2017). While the initial cause of the hypertension is not vascular oxidative stress, ROS-mediated perturbations of the vascular endothelium, which arise as a result of the hypoxic conditions, contribute to the development of hypertension, and may have health implications for the neonate later in life (de Wijs-Meijler et al. 2017). Therefore, the physiology described in the AOP is relevant to the condition, but not strictly causative.
The KEs in this AOP are well-documented and well-studied in humans, cows and rodents. Similar outcomes are observed across these species following chemical exposure and other phenomena which cause vascular oxidative stress (e.g. hypoxia, ischaemia/reperfusion).
The specific amino-acid residues involved in post-translational modification of eNOS do differ across species, however the functional effect is similar. For example, human eNOS is phosphorylated by AKT at serine residue 1177 (Reviewed by Heiss et al. 2014), whereas bovine eNOS is phosphoryated by AKT at serine 1179 (Chen et al. 2017).

Essentiality of the key events:
Molecular Initiating Event Summary, Key Event Summary
Provide an overall assessment of the essentiality for the key events in the AOP. Support calls for individual key events can be included in the molecular initiating event, key event, and adverse outcome tables above.
The essentiality for this AOP is strong since there is direct evidence from multiple experimental studies showing that downstream key events can be prevented or inhibited if an upstream key event is blocked. An increase in intracellular glutathione, rather than the oxidized form, prevented S-glutathionylation (De Pascali et al., 2014), and inhibiting S-glutathionylation attenuated ultrafine particle-induced reduction in NO production (Du et al., 2013). In addition, increasing GTPCH-1, BH4 and Akt/eNOS activity increased eNOS activity and NO production but decreased superoxide generation (Fulton et al., 1999; Alp et al., 2003; Carnicer et al., 2012; Antoniades et al., 2011; Chen et al., 2011; De Pascali et al., 2014; Landmessar et al., 2003; Shinozaki et al., 2000; Ozaki et al., 2002). Infusion of NO donor sodium nitroprusside reduced vascular resistance, while sodium nitrite increased vasodilation (Eugene, 2016; Sindlier et al., 2014).
The essentiality of increased vascular resistance to hypertension is moderate due to the involvement of the heart in regulating blood pressure. While increased vascular resistance is a hallmark of essential hypertension, Mayet and Hughes (2003) discussed the roles of the heart and vascular resistance and concluded that both are of importance, and should not be viewed in isolation. Their conclusion is drawn from observations in younger adults with elevated blood pressure, who have a normal vascular resistance, but higher cardiac index. Over time, such adults often go on to change to a phenotype with a lower cardiac index and high vascular resistance and a diagnosis of chronic hypertension. Such changes are likely due to vascular remodelling processes with advancing age, however the specifics of this process are not well understood.
Support for Essentiality of KEs | KE Description | Defining Question | High | Moderate | Low
Are downstream KEs and/or the AO prevented if an upstream KE is blocked? | Direct evidence from experimental studies illustrating essentiality for at least one of the important KEs. | Indirect evidence that sufficient modification of an expected modulating factor attenuates or augments a KE. | No or contradictory experimental evidence of the essentiality of any of the KEs.
Peptide Oxidation (MIE) | Generation of localised ROS and other oxidative species in the vascular endothelium leads to oxidation of amino acid residues of peptides. | |
S-glutathionylation of eNOS (KE1) | The oxidation of GSH into GSSG, elevates levels of GSSG, which then covalently bind to critical serine residues on the eNOS enzyme | High | Protein S-Glutathionylation can only occur following covalent binding of GSSG. GSSG commonly binds to protein thiol residues, which can affect protein function (Bendall et al 2014). S-glutathionylation of eNOS is observed under conditions of oxidative stress, at cysteine residues 689 and 908 leading to eNOS uncoupling (Chen et al. 2010). Application of Glutaredoxin-1 or dithiothreitol removes S-glutathionylation and restores eNOS function (Chen et al. 2013, Jayaram et al. 2015) Essentiality rating is high due to direct experimental evidence showing removal of S-glutathionylation of eNOS restores NO production.
Loss of GTPCH-1 (KE2) | Oxidative damage to GTPCH-1 has been shown to lead to reduced expression/activity of the enzyme | High | Numerous studies have demonstrated that deletion of GTPCH-1 led to the deficiency of BH4 in bovine and murine endothelial cells (Tatham et al. 2009, Crabtree et al. 2009, Adlam et al. 2012) and in knockout mice (Chen et al. 2011). Gene silencing and GTPCH-1 inhibition lead to elevated blood pressure in experimental animals (Wang et al. 2008, Mitchell et al. 2003). Essentiality rating is high due to sunstantial experimental evidence of GTPCH-1 blocking on downstream KEs.
Decreased BH4 (KE3) | Oxidation of BH4 itself to BH2, and/or reduced bioavailability of BH4 by a reduction in de novo synthesis by GTPCH-1. | High | Depletion of BH4 has been extensively reported to uncouple eNOS, decrease NO bioavailability and increase superoxide production. Application of exogenous BH4 has been reported to reverse this phenomenon (De Pascali et al. 2014, Zweier et al. 2011, Dumitrescu et al. 2007, Tiefenbacher et al. 1996, Vásquez-Vivar et al. 2002) Essentiality rating is high due to extensive direct experimental evidence.
eNOS Uncoupling (KE4) | eNOS uncoupling is characterised by a loss of NO production and superoxide production as eNOS dimerisation is lost | High | eNOS uncoupling leads to reduction in NO bioavailability. Reversal of eNOS uncoupling is achieved by supplementation with BH4 or removal of eNOS S-glutathionylation (as described earlier), which restores NO production (Du et al. 2013b, Nozik-Grayck et al. 2014, Talukder et al. 2011, Su et al. 2013). Essentiality rating is high due to direct experimental evidence.
Loss of AKT/eNOS (KE5) | In humans, AKT phosphorylates eNOS at serine residue 1177, leading to eNOS activation and NO production. Loss of AKT/eNOS function depletes NO bioavailability. | High | eNOS knockout mice are routinely used as models of hypertension (Huang 2000). Aortic rings from eNOS knockout mice do not relax following application of acetylcholine, but do relax upon application of NO donor sodium nitroprusside (Huang et al. 1995). Many animal studies demonstrated that inhibition of NO via eNOS inhibitors impaired endothelium-dependent vasodilation (Li et al. 2007, Paulis et al. 2008, Luo et al. 2000, Sélley et al. 2014). Inhibition of Akt or mutant eNOS attenuated eNOS phosphorylation in human and bovine cells, resulting in decreased NO bioavailability (Michaud et al. 2006, Dhar et al. 2010, Dimmeler et al. 1999, Fulton et al. 1999, Das et al. 2014, Uruno et al. 2005). Essentiality rating is high due to extensive direct experimental evidence.
NO Depletion (KE6) | Nitric oxide is a potent vasodilator radical released by endothelial (cell) eNOS. NO signalling leads to potassium ion efflux and hyperpolarization of vascular smooth muscle cells and blood vessel relaxation. Reduction in NO bioavailability blunts this response | Moderate | Depletion of NO bioavailability by pharmacological blockade of AKT and eNOS is widely reported to shift vascular tone towards a more vasoconstrictive phenotype, leading to hypertension (Li et al. 2007, Paulis et al. 2008, Scotland et al. 2005, Luo et al. 2000, Sélley et al. 2014, Haynes et al. 1993). However gender differences in experimental animals were reported to influence vasodilation by different mechanisms (Scotland et al. 2005). Furthermore, compensatory mechanisms affecting vascular tone are evident when bioavailability of NO is decreased (Brandes 2014, Durand et al. 2013). Essentiality rating is moderate due to extensive evidence from pharmacological blocking studies in humans and animals which show impairment of vasodilation and elevated BP. However, compensatory effects of other biological mechanisms on downstream KEs are evident as are gender differences in experimental animals.
Impaired vasodilation (KE7) | Vasodilation is mediated by vascular smooth muscle cells and characterized by potassium ion efflux and hyperpolarization of the tissue in response to signalling from the nervous system and chemical mediators released by the vascular endothelium | Moderate | It is well accepted that vasodilation and systemic vascular resistance (SVR) are negatively correlated. Blood flow volume is increased when blood vessels dilate due to decreased vascular resistance (Siddiqui 2011). When vasodilation is impaired as a result of NO depletion or blockade of potassium channels, vascular stiffness and SVR increase (Berg et al. 2011, Brett et al. 1998, Dessey et al. 2004, Li et al. 2007, McVeigh et al. 2001, Paulis et al. 2008, Wilkinson et al. 2002). Essentiality rating is high due to extensive direct experimental evidence.
Increased vascular resistance (KE8) | Increases in vascular tone as a result of impaired vasodilation. Commonly referred to as systemic vascular resistance (SVR) or total peripheral resistance (TPR). | Moderate | It is well established that increased SVR (TPR), increased vascular stiffness and increased vascular reactivity contribute to hypertension (Brandes 2014, Foëx and Sear 2004, Mayet and Hughes 2003). In patients with hypertension, SVR was elevated in approximately 66% of enrolled patients (Chan et al. 2016). However, due to the critical role of cardiac output in blood pressure regulation (Brandes 2014, Mayet and Hughes 2003), and other compensatory mechanisms described earlier, the essentiality for the AO is moderate.
Hypertension (AO) | Chronic elevation of systolic and/or diastolic blood pressure in systemic circulation or localised organs | |

Weight of evidence:
Summary Table
Provide an overall summary of the weight of evidence based on the evaluations of the individual linkages from the Key Event Relationship pages.
Quantitative measurements with dose and time response data from published studies cited below can be found here: File:Hypertension Empirical Support Concordance Table.pdf.
Support for Biological Plausibility of KERs | Defining Question | High (Strong) | Moderate | Low (Weak)
Is there a mechanistic relationship between KEup and KEdown consistent with established biological knowledge? | Extensive understanding of the KER based on previous documentation and broad acceptance. | KER is plausible based on analogy to,accepted biological relationships, but scientific understanding is incomplete. | Empirical support for association between KEs, but the structural or functional relationship between them is not understood.
Oxidative Stress, Increase Directly Leads to Glutathione, Oxidation: | Strong | Multiple studies demonstrated that oxidative stress leads to the oxidation of glutathione (GSH) in the vascular endothelium. Exposure to a number of oxidants, including tert-butyl hydroperoxide, hydrogen peroxide, diamide, methylglyoxal, glucose, ischemia, and ultrafine particles caused a decrease in levels of GSH, which is indicative of its oxidation in human, bovine, and rat endothelial cells (De Pascali et al., 2014; Dhar et al., 2010; Du et al., 2013b; Montecinos et al., 2007; Park, 2013; Schuppe et al., 1992; van Gorp et al., 1999, 2002).
Oxidative Stress, Increase Directly Leads to AKT/eNOS activity, Decrease | Strong | Multiple experimental studies reported decreased Akt and eNOS phosphorylation/activity following oxidative stress as a consequence of exposure to peroxynitrite, high glucose, methylglyoxal, high fat, cigarette smoke extract (CSE) and ischemia in humans, bovine, mouse and rat endothelial cells (Das et al., 2014; Dhar et al., 2010; Du et al., 2001; Du et al., 2013; Michaud et al., 2006; Song et al., 2007, 2008; Su et al., 2013; Zhang et al., 2014; Zou et al., 2002).
AKT/eNOS activity, Decrease Directly Leads to Nitric Oxide, Depletion | Strong | Several studies demonstrated that Akt can directly phosphorylate eNOS, leading to increased eNOS enzymatic activity and subsequent NO production (Dimmeler et al., 1999; Fulton et al., 1999). Inhibition of Akt or mutant eNOS attenuated eNOS phosphorylation in human and bovine cells, resulting in decreased NO bioavailability (Das et al., 2014; Dhar et al. 2010; Dimmeler et al., 1999; Fulton et al., 1999; Michaud et al., 2006; Uruno et al., 2005).
Oxidative Stress, Increase Directly Leads to GTPCH-1, Decrease | Moderate | Several studies demonstrated that GTPCH-1, the rate-limiting enzyme for BH4 synthesis, is affected by oxidative stress. GTPCH-1 expression or activity was inhibited by peroxynitrite and CSE (Abdelghany et al., 2017; Zhao et al., 2003). Cardiac reperfusion patients who experienced oxidative stress had reduced GTPCH-1 activity (Jayaram et al., 2015).
GTPCH-1, Decrease Directly Leads to Tetrahydrobiopterin, Decrease | Strong | Many studies demonstrated that GTPCH-1 deletion led to reduced bioavailability of BH4 in bovine and murine endothelial cells (Adlam et al., 2012; Chen et al., 2011; Chuaiphichai et al., 2014; Crabtree et al., 2009; Tatham et al., 2009; Wang et al., 2008). Several studies also showed that overexpression of GTPCH-1 in human and mouse endothelium increased BH4 levels and eNOS activity (Alp et al., 2003; Antoniades et al., 2011; Carnicer et al., 2012).
Tetrahydrobiopterin, Decrease Directly Leads to eNOS, Uncoupling | Strong | The depletion of BH4 leading to eNOS uncoupling is well-studied. Several studies showed reduced levels of BH4 induced eNOS uncoupling by reducing eNOS activity, decreasing NO and increasing superoxide levels in bovine, murine, and rat endothelium (Chuaiphichai et al., 2014; Crabtree et al., 2009; De Pascali et al., 2014; Dumitrescu et al., 2007; Whitsett et al., 2007). Many studies demonstrated that BH4 treatment improved endothelial function by reducing eNOS-mediated superoxide generation and increasing NO formation in human, bovine, mouse, and rat endothelium (Chen et al., 2011; De Pascali et al., 2014; Landmesser et al., 2003; Ozaki et al., 2002; Shinozaki et al., 2000; Wang et al., 2014).
Glutathione, Oxidation Directly Leads to eNOS, S-Glutathionylation | Strong | Glutathione oxidation as determined by increased oxidized GSSG or decreased GSH levels caused S-glutathionylation of eNOS in bovine and human aortic endothelial cells, and in hypertensive rats and mice (Chen et al., 2010; De Pascali et al., 2014; Du et al., 2013).
eNOS, S-Glutathionylation Directly Leads to eNOS, Uncoupling | Strong | In vitro experiments showed that S-glutathionylation of eNOS significantly decreased NO activity and greatly increased superoxide generation (Chen et al., 2010). These results were observed in bovine and human aortic endothelial cells as well as in vessels of spontaneously hypertensive rats and cardiac reperfusion patients (De Pascali et al., 2014; Du et al., 2013; Jayaram et al., 2015).
eNOS, Uncoupling Directly Leads to Nitric Oxide, Depletion | Strong | It is well-established that uncoupling of eNOS causes eNOS to switch from producing NO to generating superoxides (Förstermann and Münzel, 2006). Studies reporting eNOS uncoupling as a result of BH4 depletion or S-glutathionylation measured levels of NO and superoxide which are indicative of eNOS uncoupling (Chen et al. 2010; De Pascali et al., 2014, Du et al., 2013; Whitsett et al., 2007).
Nitric Oxide, Depletion Directly Leads to Vasodilation, impaired | Strong | Vasodilation is caused by the relaxation of vascular smooth muscle cells within the walls of blood vessels, and is regulated through a number of mechanisms, including cyclic GMP-dependent hyperpolarization and relaxation via NO. Thus, alterations to NO levels have an influence on vasodilation (Silva et al., 2012). Many animal studies demonstrated that inhibition of NO via eNOS inhibitors impaired endothelium-dependent vasodilation (Li et al., 2007; Luo et al., 2000; Paulis et al., 2008; Sélley et al., 2014).
Vasodilation, impaired Directly Leads to Vascular resistance, Increase | Strong | It is well-accepted that vasodilation and systemic vascular resistance (SVR) are negatively correlated; blood flow is increased when blood vessels dilate due to decreased vascular resistance (Siddiqui, 2011). When vasodilation is impaired as a result of NO depletion or changes in potassium channels, vascular tone and SVR increase (Berg and Jensen, 2011; Brett et al., 1998; Dessy et al., 2004; Li et al., 2007; McVeigh et al., 2001; Paulis et al., 2008; Wilkinson et al., 2002).
Vascular resistance, Increase Directly Leads to Hypertension, N/A | Strong | It is well-established that increased systemic vascular resistance (SVR), increased vascular stiffness and increased vascular reactivity contribute to hypertension (Brandes, 2014; Foëx and Sear, 2004; Mayet and Hughes, 2003). In patients with hypertension, SVR was elevated in about 66% of enrolled patients (Chan et al., 2016).
Empirical Support for KERs | Defining Question | High (Strong) | Moderate | Low (Weak)
Does empirical evidence support that a change in KEup leads to an appropriate change in KEdown? Does KEup occur at lower doses, earlier time points, and higher in incidence than KEdown ? Inconsistencies? | Multiple studies showing dependent change in both events following exposure to a wide range of specific stressors. No or few critical data gaps or conflicting data. | Demonstrated dependent change in both events following exposure to a small number of stressors. Some inconsistencies with expected pattern that can be explained by various factors. | Limited or no studies reporting dependent change in both events following exposure to a specific stressor; and/or significant inconsistencies in empirical support across taxa and species
Oxidative Stress, Increase Directly Leads to Glutathione, Oxidation: | Moderate | Many studies demonstrated a dose-dependent relationship between known inducers of oxidative stress (tert-butyl hydroperoxide, hydrogen peroxide, methylglyoxal, high glucose, and ultrafine particles) and reduced GSH levels in human and rat studies (Dhar et al., 2010; Du et al., 2013; Montecinos et al., 2007; Park et al., 2013; van Gorp et al., 1999).
Oxidative Stress, Increase Directly Leads to AKT/eNOS activity, Decrease | Moderate | eNOS activity and reactive oxygen species (ROS) were modulated in the opposite manner by several stressors (methylglyoxal, high glucose, SIN-1, hydrogen peroxide) in human and bovine endothelial cells, resulting in increased ROS and decreased eNOS activity (Das et al., 2014; Dhar et al., 2010; Chen et al., 2010).
AKT/eNOS activity, Decrease Directly Leads to Nitric Oxide, Depletion | Strong | Various stress inducers (ischemia, peroxynitrite, SIN-1, insulin plus orotic acidura, etc.) showed that a decrease in AKT and/or eNOS activity led to increased eNOS uncoupling and decreased NO (Choi et al., 2014, 2015; Das et al., 2014; Dhar et al., 2010; Dumitrescu et al., 2007 Uruno et al., 2005).
Oxidative Stress, Increase Directly Leads to GTPCH-1, Decrease | Weak | One study in a rat model of aortic coarctation-associated hypertension provides evidence that there is a interdependence between oxidative stress and GTPCH-1 with increased ROS and decreased GTPCH-1 expression following a perturbation, but there is no dose-response or temporal data (Cervantes-Pérez et al., 2012).
GTPCH-1, Decrease Directly Leads to Tetrahydrobiopterin, Decrease | Strong | Exposure to a wide range of perturbations (e.g. CSE, 4-hydroxy-2-nonenal, cytokines) led to a decrease in both GTPCH-1 activity/expression and BH4 levels in human, cows and rats (Antoniades et al., 2011; Cervantes-Pérez et al., 2012; Chen et al., 2011; Ismail et al., 2015; Jayaram et al., 2015; Whitsett et al., 2007).
Tetrahydrobiopterin, Decrease Directly Leads to eNOS, Uncoupling | Strong | Multiple studies demonstrated strong dependency between BH4 and eNOS uncoupling; decreased BH4 along with decreased eNOS activity, decreased NO production or increased superoxide generation were observed after various perturbations (Cervantes-Pérez et al., 2012; De Pascali et al., 2014; Dumitrescu et al., 2007; Jayaram et al., 2015; Whitsett et al., 2007; Wang et al., 2008).
Glutathione, Oxidation Directly Leads to eNOS, S-Glutathionylation | Moderate | Treatment with GSSG induced a dose-dependent increase in human eNOS S-glutathionylation in vitro whereas 1,3-bis(2-chloroethyl)-1-nitrosourea (BCNU) treatment also resulted in increased eNOS S-glutathionylation in a dose-dependent manner in bovine aortic endothelial cells (Chen et al., 2010). Exposure to ultrafine particles or hypoxia/reoxygenation in human or bovine aortic endothelial cells respectively, demonstrated a response-response relationship between reduced glutathione (GSH) and eNOS S-glutathionylation (Du et al., 2013; De Pascali et al., 2014).
eNOS, S-Glutathionylation Directly Leads to eNOS, Uncoupling | Moderate | Treatment with BCNU resulted in increased eNOS S-glutathionylation, increased superoxide generation and decreased NO production in a dose-dependent manner in bovine aortic endothelial cells (Chen et al., 2010). Exposure to hypoxia/reoxygenation and treatment with angiotensin II demonstrated a response-response relationship between eNOS S-glutathionylation and superoxide generation in human and bovine endothelial cells (De Pascali et al., 2014; Galougahi et al., 2014).
eNOS, Uncoupling Directly Leads to Nitric Oxide, Depletion | Strong | Multiple experiments demonstrated that eNOS uncoupling results in increased superoxide formation and decreased NO production (Chen et al., 2010; De Pascali et al., 2014; Dumitrescu et al., 2007; Wang et al., 2008; Whitsett et al., 2007; Zou et al., 2002).
Nitric Oxide, Depletion Directly Leads to Vasodilation, impaired | Moderate | Treatment with eNOS inhibitors and two other stressors, BCNU and diaminohydroxypyrimidine (DAHP), caused a decrease in both NO production and vasodilation (Chen et al., 2010; Paulis et al, 2008; Wang et al., 2008).
Vasodilation, impaired Directly Leads to Vascular resistance, Increase | Weak | No direct evidence was found for this KER, but there is indirect support. Treatment with eNOS inhibitor L-NG-monomethyl arginine citrate (L-NMMA) caused an increase in SVR and a reduction in NO (Stamler et al., 1994), while L-NG-nitroarginine methyl ester (L-NAME) decreased NO-dependent relaxation and increased blood pressure (Paulis et al, 2008). Infusion of NO donor sodium nitroprusside led to dose-dependent reductions in SVR (Eugene, 2016).
Vascular resistance, Increase Directly Leads to Hypertension, N/A | Moderate | Several human studies showed a dose-dependent change in SVR and hypertension following treatment with eNOS inhibitors (Brett et al., 1998; Haynes et al., 1993; McVeigh et al., 2001; Stamler et al., 1994; Wilkinson et al., 2002).

Quantitative considerations:
Summary Table
Provide an overall discussion of the quantitative information available for this AOP. Support calls for the individual relationships can be included in the Key Event Relationship table above.
Overall, there is a good amount of quantitative data available for this AOP as demonstrated by the weight of evidence tables, which shows that empirical support ranges from weak to strong. Four key event relationships (KERs) have strong quantitative support: decreased AKT/eNOS activity => NO depletion, decreased GTPCH-1 => decreased BH4, decreased BH4 => eNOS uncoupling and eNOS uncoupling => NO depletion. The relationships between these key events are well described in the literature as GTPCH-1 is the rate-limiting enzyme for BH4 synthesis (Wang et al., 2008), BH4 is an essential cofactor for eNOS and function (Wang et al., 2014), and the uncoupling of eNOS causes it to generate superoxide instead of NO (Carnicer et al., 2012). As they are functionally interconnected, many studies measure these key events together; thus providing strong support for their dependency.
Two key events have limited quantitative support (oxidative stress => decreased GTPCH-1, impaired vasodilation => increased vascular resistance). Generally, the oxidation of BH4 rather than decreased GTPCH-1 is measured when cells are under oxidative stress, and ROS are assumed to be increased so no quantitative measures are taken. For vasodilation and vascular resistance, there appears to be a correlative relationship, where increased vasodilation would mean decreased vascular resistance and vice versa, so studies do not measure both key events. Several studies showed that treatment with eNOS inhibitors led to increased vascular resistance, suggesting impaired vasodilation (Li et al., 2007; McVeigh et al., 2001; Paulis et al., 2008; Wilkinson et al., 2002).
The other KERs have moderate quantitative support, meaning there were studies showing a dependent change in both key events following treatment with stressors. Several studies measured decreased NO and vasodilation following perturbations to eNOS inhibitors, BCNU and DAHP (Chen et al., 2010; Paulis et al, 2008; Wang et al., 2008).
In general, experiments with both dose-dependent and temporal response data following a stressor are not readily available for all KERs as most measurements are generally taken at one time point after a perturbation, or the measurements are for one key event, not both. However, an exhaustive literature search was not performed. An ideal experiment would be to treat cells with three to four stressors at increasing concentrations and measure the key events at different time intervals; thus providing a greater understanding of the temporal and dose-dependent responses between the key events.

Potential applications:
One of the most widely reported hypertension risk factors is tobacco smoking. While smoking cessation remains the best way to reduce the harmful effects of tobacco smoking, tobacco harm reduction is being considered by some regulators (e.g. US Food and Drug Administration; FDA) as a complementary strategy to reduce smoking-related disease burden. The US FDA has published guidance on assessing a “modified risk tobacco product” (MRTP), either through demonstration of reduced toxicant exposure or reduction in health risks (FDA 2012). By gaining an understanding of how, and to what extent tobacco smoke initiates biological mechanisms of hypertension, such knowledge could be utilised as a baseline for comparison purposes in toxicological assessments of the risk reduction potential of e-cigarettes.
Given the wide variety of data requirements to support such risk assessments e.g. human exposure studies, behavioural studies, efficacy studies, in vitro studies, clinical biomarker studies, pharmacokinetic studies, quality of life studies etc., a data integration framework is required to organise these data types into a comprehensive story that (i) characterises the toxicological problem, (ii) demonstrates the likely outcome of an intervention, and (iii) can be utilised to monitor the performance of any intervention over time. Adverse outcome pathways offer scientists and regulators a way to inform future Integrated Approaches to Testing and Assessment (IATA) for the risk assessment/harm reduction potential of electronic cigarettes and heated tobacco products.
Other applications could include informing risk assessments for long term exposure to airborne pollution, in the context of helping to set acceptable exposure limits in urban environments for specific pollutants e.g. diesel exhuast particles. Furthermore, health supplements which purport to benefit the cardiovascular system in the context of hypertension risk, could also be assessed for efficacy.

References:
AbdelGhany, T., Ismail, R., Elmahdy, M., Mansoor F, Zweier J, Lowe, F., and Zweier, JL. (2017). Cigarette Smoke Constituents Cause Endothelial Nitric Oxide Synthase Dysfunction and Uncoupling due to Depletion of Tetrahydrobiopterin with Degradation of GTP Cyclohydrolase. Nitric Oxide (Under review).
Adlam, D., Herring, N., Douglas, G., De Bono, J.P., Li, D., Danson, E.J., Tatham, A., Lu, C.-J., Jennings, K.A., Cragg, S.J., et al. (2012). Regulation of β-adrenergic control of heart rate by GTP-cyclohydrolase 1 (GCH1) and tetrahydrobiopterin. Cardiovasc. Res. 93, 694–701.
Alp, N.J., Mussa, S., Khoo, J., Cai, S., Guzik, T., Jefferson, A., Goh, N., Rockett, K.A., and Channon, K.M. (2003). Tetrahydrobiopterin-dependent preservation of nitric oxide-mediated endothelial function in diabetes by targeted transgenic GTP-cyclohydrolase I overexpression. J. Clin. Invest. 112, 725–735.
Antoniades, C., Cunnington, C., Antonopoulos, A., Neville, M., Margaritis, M., Demosthenous, M., Bendall, J., Hale, A., Cerrato, R., Tousoulis, D., et al. (2011). Induction of vascular GTP-cyclohydrolase I and endogenous tetrahydrobiopterin synthesis protect against inflammation-induced endothelial dysfunction in human atherosclerosis. Circulation 124, 1860–1870.
Bendall JK, Douglas G, McNeill E et al. Tetrahydrobiopterin in cardiovascular health and disease. Antioxid Redox Signal. (2014) 20(18):3040-77.
Berg, T., and Jensen, J. (2011). Simultaneous parasympathetic and sympathetic activation reveals altered autonomic control of heart rate, vascular tension, and epinephrine release in anesthetized hypertensive rats. Front. Neurol. 2, 71.
Berlett BS, Stadtman ER. Protein oxidation in aging, disease, and oxidative stress. J Biol Chem. 1997, 272(33):20313-6.
Bhatnagar, A., Whitsel, L.P., Ribisl, K.M., Bullen, C., Chaloupka, F., Piano, M.R., Robertson, R.M., McAuley, T., Goff, D., Benowitz, N., et al. (2014). Electronic cigarettes: a policy statement from the American Heart Association. Circulation 130, 1418–1436.
Brandes, R.P. (2014). Endothelial dysfunction and hypertension. Hypertension 64, 924–928.
Brett, S.E., Cockcroft, J.R., Mant, T.G., Ritter, J.M., and Chowienczyk, P.J. (1998). Haemodynamic effects of inhibition of nitric oxide synthase and of L-arginine at rest and during exercise. J. Hypertens. 16, 429–435.
Carnicer, R., Hale, A.B., Suffredini, S., Liu, X., Reilly, S., Zhang, M.H., Surdo, N.C., Bendall, J.K., Crabtree, M.J., Lim, G.B.S., et al. (2012). Cardiomyocyte GTP cyclohydrolase 1 and tetrahydrobiopterin increase NOS1 activity and accelerate myocardial relaxation. Circ. Res. 111, 718–727.
Cervantes-Pérez, L.G., Ibarra-Lara, M. de la L., Escalante, B., Del Valle-Mondragón, L., Vargas-Robles, H., Pérez-Severiano, F., Pastelín, G., and Sánchez-Mendoza, M.A. (2012). Endothelial nitric oxide synthase impairment is restored by clofibrate treatment in an animal model of hypertension. Eur. J. Pharmacol. 685, 108–115.
Chan, S.S., Tse, M.M., Chan, C.P., Tai, M.C., Graham, C.A., and Rainer, T.H. (2016). Haemodynamic changes in emergency department patients with poorly controlled hypertension. Hong Kong Med. J. Xianggang Yi Xue Za Zhi Hong Kong Acad. Med. 22, 116–123.
Chen, C.-A., Wang, T.-Y., Varadharaj, S., Reyes, L.A., Hemann, C., Talukder, M.A.H., Chen, Y.-R., Druhan, L.J., and Zweier, J.L. (2010a). S-glutathionylation uncouples eNOS and regulates its cellular and vascular function. Nature 468, 1115–1118.
Chen, C.-A., Lin, C.-H., Druhan, L.J., Wang, T.-Y., Chen, Y.-R., and Zweier, J.L. (2011). Superoxide induces endothelial nitric-oxide synthase protein thiyl radical formation, a novel mechanism regulating eNOS function and coupling. J. Biol. Chem. 286, 29098–29107.
Chen CA, De Pascali F, Basye A et al. Redox modulation of endothelial nitric oxide synthase by glutaredoxin-1 through reversible oxidative post-translational modification. (2013) Biochemistry. 52(38):6712-23
Chen Y, Jiang B, Zhuang Y, Peng H, Chen W. Differential effects of heat shock protein 90 and serine 1179 phosphorylation on endothelial nitric oxide synthase activity and on its cofactors. PLoS One. 2017 12(6):e0179978.
Choi, Y.-J., Yoon, Y., Lee, K.-Y., Hien, T.T., Kang, K.W., Kim, K.-C., Lee, J., Lee, M.-Y., Lee, S.M., Kang, D.-H., et al. (2014). Uric acid induces endothelial dysfunction by vascular insulin resistance associated with the impairment of nitric oxide synthesis. FASEB J. 28, 3197–3204.
Choi, Y.-J., Yoon, Y., Lee, K.-Y., Kang, Y.-P., Lim, D.K., Kwon, S.W., Kang, K.-W., Lee, S.-M., and Lee, B.-H. (2015). Orotic Acid Induces Hypertension Associated with Impaired Endothelial Nitric Oxide Synthesis. Toxicol. Sci. 144, 307–317.
Chuaiphichai, S., McNeill, E., Douglas, G., Crabtree, M.J., Bendall, J.K., Hale, A.B., Alp, N.J., and Channon, K.M. (2014). Cell-autonomous role of endothelial GTP cyclohydrolase 1 and tetrahydrobiopterin in blood pressure regulation. Hypertension 64, 530–540.
Crabtree, M.J., Tatham, A.L., Al-Wakeel, Y., Warrick, N., Hale, A.B., Cai, S., Channon, K.M., and Alp, N.J. (2009). Quantitative regulation of intracellular endothelial nitric-oxide synthase (eNOS) coupling by both tetrahydrobiopterin-eNOS stoichiometry and biopterin redox status: insights from cells with tet-regulated GTP cyclohydrolase I expression. J. Biol. Chem. 284, 1136–1144.
Das, A., Gopalakrishnan, B., Druhan, L.J., Wang, T.-Y., De Pascali, F., Rockenbauer, A., Racoma, I., Varadharaj, S., Zweier, J.L., Cardounel, A.J., et al. (2014). Reversal of SIN-1-induced eNOS dysfunction by the spin trap, DMPO, in bovine aortic endothelial cells via eNOS phosphorylation. Br. J. Pharmacol. 171, 2321–2334.
De Pascali, F., Hemann, C., Samons, K., Chen, C.-A., and Zweier, J.L. (2014). Hypoxia and reoxygenation induce endothelial nitric oxide synthase uncoupling in endothelial cells through tetrahydrobiopterin depletion and S-glutathionylation. Biochemistry (Mosc.) 53, 3679–3688.
Dessy, C., Moniotte, S., Ghisdal, P., Havaux, X., Noirhomme, P., and Balligand, J.L. (2004). Endothelial beta3-adrenoceptors mediate vasorelaxation of human coronary microarteries through nitric oxide and endothelium-dependent hyperpolarization. Circulation 110, 948–954.
Dhar, A., Dhar, I., Desai, K.M., and Wu, L. (2010). Methylglyoxal scavengers attenuate endothelial dysfunction induced by methylglyoxal and high concentrations of glucose. Br. J. Pharmacol. 161, 1843–1856.
Dharmashankar, K., and Widlansky, M.E. (2010). Vascular endothelial function and hypertension: insights and directions. Curr. Hypertens. Rep. 12, 448–455.
Dimmeler, S., Fleming, I., Fisslthaler, B., Hermann, C., Busse, R., and Zeiher, A.M. (1999). Activation of nitric oxide synthase in endothelial cells by Akt-dependent phosphorylation. Nature 399, 601–605.
Du, J., Fan, L.M., Mai, A., and Li, J.-M. (2013). Crucial roles of Nox2-derived oxidative stress in deteriorating the function of insulin receptors and endothelium in dietary obesity of middle-aged mice. Br. J. Pharmacol. 170, 1064–1077.
Du, X.L., Edelstein, D., Dimmeler, S., Ju, Q., Sui, C., and Brownlee, M. (2001). Hyperglycemia inhibits endothelial nitric oxide synthase activity by posttranslational modification at the Akt site. J. Clin. Invest. 108, 1341–1348.
Du, Y., Navab, M., Shen, M., Hill, J., Pakbin, P., Sioutas, C., Hsiai, T.K., and Li, R. (2013b). Ambient ultrafine particles reduce endothelial nitric oxide production via S-glutathionylation of eNOS. Biochem. Biophys. Res. Commun. 436, 462–466.
Dumitrescu, C., Biondi, R., Xia, Y., Cardounel, A.J., Druhan, L.J., Ambrosio, G., and Zweier, J.L. (2007). Myocardial ischemia results in tetrahydrobiopterin (BH4) oxidation with impaired endothelial function ameliorated by BH4. Proc. Natl. Acad. Sci. U. S. A. 104, 15081–15086.
Durand MJ, Gutterman DD. Diversity in mechanisms of endothelium-dependent vasodilation in health and disease. Microcirculation. (2013) 20(3):239-47
Eugene, A.R. (2016). The influences of nitric oxide, epinephrine, and dopamine on vascular tone: dose-response modeling and simulations. Hosp. Chron. Nosokomeiaka Chron. 11, 1–8.
Food and Drug Administration. Guidance for Industry Modified Risk Tobacco Product Applications. Draft Guidance. Silver Spring, MD, USA: Center for Tobacco Products (2012). http://www.fda.gov/downloads/TobaccoProducts/GuidanceComplianceRegulatoryInformation/UCM297751.pdf (accessed 26 August 2015).
Förstermann, U., and Münzel, T. (2006). Endothelial nitric oxide synthase in vascular disease: from marvel to menace. Circulation 113, 1708–1714.
Foëx, P., and Sear, J.W. (2004). Hypertension: pathophysiology and treatment. Contin. Educ. Anaesth. Crit. Care Pain 4, 71–75.
Fulton, D., Gratton, J.P., McCabe, T.J., Fontana, J., Fujio, Y., Walsh, K., Franke, T.F., Papapetropoulos, A., and Sessa, W.C. (1999). Regulation of endothelium-derived nitric oxide production by the protein kinase Akt. Nature 399, 597–601.
Galougahi, K.K., Liu, C.-C., Gentile, C., Kok, C., Nunez, A., Garcia, A., Fry, N.A.S., Davies, M.J., Hawkins, C.L., Rasmussen, H.H., et al. (2014). Glutathionylation Mediates Angiotensin II–Induced eNOS Uncoupling, Amplifying NADPH Oxidase-Dependent Endothelial Dysfunction. J. Am. Heart Assoc. 3, e000731.
van Gorp, R.M.A., Heeneman, S., Broers, J.L.V., Bronnenberg, N.M.H.J., van Dam-Mieras, M.C.E., and Heemskerk, J.W.M. (2002). Glutathione oxidation in calcium- and p38 MAPK-dependent membrane blebbing of endothelial cells. Biochim. Biophys. Acta 1591, 129–138.
van Gorp, R.M., Broers, J.L., Reutelingsperger, C.P., Bronnenberg, N.M., Hornstra, G., van Dam-Mieras, M.C., and Heemskerk, J.W. (1999). Peroxide-induced membrane blebbing in endothelial cells associated with glutathione oxidation but not apoptosis. Am. J. Physiol. 277, C20–C28.
Haddad, P., Dussault, S., Groleau, J., Turgeon, J., Maingrette, F., and Rivard, A. (2011). Nox2-derived reactive oxygen species contribute to hypercholesterolemia-induced inhibition of neovascularization: effects on endothelial progenitor cells and mature endothelial cells. Atherosclerosis 217, 340–349.
Heiss EH, Dirsch VM. Regulation of eNOS Enzyme Activity by Posttranslational Modification. Current pharmaceutical design. 2014;20(22):3503-3513.
Higashi, Y., Maruhashi, T., Noma, K., and Kihara, Y. (2014). Oxidative stress and endothelial dysfunction: clinical evidence and therapeutic implications. Trends Cardiovasc. Med. 24, 165–169.
Huang PL. Mouse models of nitric oxide synthase deficiency. (2000) J Am Soc Nephrol. 11 Suppl 16:S120-3.
Huang PL, Huang Z, Mashimo H et al. Hypertension in mice lacking the gene for endothelial nitric oxide synthase. (1995) Nature. 377(6546):239-42.
Jayaram, R., Goodfellow, N., Zhang, M.H., Reilly, S., Crabtree, M., De Silva, R., Sayeed, R., and Casadei, B. (2015). Molecular mechanisms of myocardial nitroso-redox imbalance during on-pump cardiac surgery. Lancet Lond. Engl. 385 Suppl 1, S49.
Lai M, Chu S, Lakshminrusimha S, Lin H. Beyond the inhaled nitric oxide in persistent pulmonary hypertension of the newborn. Pediatr Neonatol. 2017 pii: S1875-9572(17)30480-1. doi: 10.1016/j.pedneo.2016.09.011. [Epub ahead of print]
Landmesser, U., Dikalov, S., Price, S.R., McCann, L., Fukai, T., Holland, S.M., Mitch, W.E., and Harrison, D.G. (2003). Oxidation of tetrahydrobiopterin leads to uncoupling of endothelial cell nitric oxide synthase in hypertension. J. Clin. Invest. 111, 1201–1209.
Lee, M.Y., and Griendling, K.K. (2008). Redox signaling, vascular function, and hypertension. Antioxid. Redox Signal. 10, 1045–1059.
Lerman, L.O., Nath, K.A., Rodriguez-Porcel, M., Krier, J.D., Schwartz, R.S., Napoli, C., and Romero, J.C. (2001). Increased oxidative stress in experimental renovascular hypertension. Hypertension 37, 541–546.
Li, J., Zhou, Z., Jiang, D.-J., Li, D., Tan, B., Liu, H., and Li, Y.-J. (2007). Reduction of NO- and EDHF-mediated vasodilatation in hypertension: role of asymmetric dimethylarginine. Clin. Exp. Hypertens. N. Y. N 1993 29, 489–501.
Lowe FJ., Luettich K, Talikka M, Hoang V, Haswell LE., Hoeng J, and Gaca MD. Development of an Adverse Outcome Pathway for the Onset of Hypertension by Oxidative Stress-Mediated Perturbation of Endothelial Nitric Oxide Bioavailability. Applied In Vitro Toxicology. (2017), 3(1): 131-148.
Luo, Z., Fujio, Y., Kureishi, Y., Rudic, R.D., Daumerie, G., Fulton, D., Sessa, W.C., and Walsh, K. (2000). Acute modulation of endothelial Akt/PKB activity alters nitric oxide–dependent vasomotor activity in vivo. J. Clin. Invest. 106, 493–499.
Mayet, J., and Hughes, A. (2003). Cardiac and vascular pathophysiology in hypertension. Heart Br. Card. Soc. 89, 1104–1109.
McVeigh, G.E., Allen, P.B., Morgan, D.R., Hanratty, C.G., and Silke, B. (2001). Nitric oxide modulation of blood vessel tone identified by arterial waveform analysis. Clin. Sci. Lond. Engl. 1979 100, 387–393.
Michaud, S.E., Dussault, S., Groleau, J., Haddad, P., and Rivard, A. (2006). Cigarette smoke exposure impairs VEGF-induced endothelial cell migration: role of NO and reactive oxygen species. J. Mol. Cell. Cardiol. 41, 275–284.
Mitchell BM , Dorrance AM, Webb RC. GTP cyclohydrolase 1 inhibition attenuates vasodilation and increases blood pressure in rats. (2003) Am J Physiol Heart Circ Physiol. 285(5):H2165-70.
Montecinos, V., Guzmán, P., Barra, V., Villagrán, M., Muñoz-Montesino, C., Sotomayor, K., Escobar, E., Godoy, A., Mardones, L., Sotomayor, P., et al. (2007). Vitamin C is an essential antioxidant that enhances survival of oxidatively stressed human vascular endothelial cells in the presence of a vast molar excess of glutathione. J. Biol. Chem. 282, 15506–15515.
Nozik-Grayck E, Woods C, Taylor JM et al. Selective depletion of vascular EC-SOD augments chronic hypoxic pulmonary hypertension. Am J Physiol Lung Cell Mol Physiol. (2014) 307(11):L868-76.
Ohara, Y., Peterson, T.E., and Harrison, D.G. (1993). Hypercholesterolemia increases endothelial superoxide anion production. J. Clin. Invest. 91, 2546–2551.
Ozaki, M., Kawashima, S., Yamashita, T., Hirase, T., Namiki, M., Inoue, N., Hirata, K., Yasui, H., Sakurai, H., Yoshida, Y., et al. (2002). Overexpression of endothelial nitric oxide synthase accelerates atherosclerotic lesion formation in apoE-deficient mice. J. Clin. Invest. 110, 331–340.
Park, W.H. (2013). The effects of exogenous H2O2 on cell death, reactive oxygen species and glutathione levels in calf pulmonary artery and human umbilical vein endothelial cells. Int. J. Mol. Med. 31, 471–476.
Paulis, L., Zicha, J., Kunes, J., Hojna, S., Behuliak, M., Celec, P., Kojsova, S., Pechanova, O., and Simko, F. (2008). Regression of L-NAME-induced hypertension: the role of nitric oxide and endothelium-derived constricting factor. Hypertens. Res. Off. J. Jpn. Soc. Hypertens. 31, 793–803.
Rajagopalan, S., Kurz, S., Münzel, T., Tarpey, M., Freeman, B.A., Griendling, K.K., and Harrison, D.G. (1996). Angiotensin II-mediated hypertension in the rat increases vascular superoxide production via membrane NADH/NADPH oxidase activation. Contribution to alterations of vasomotor tone. J. Clin. Invest. 97, 1916–1923.
Santos-Parker, J.R., LaRocca, T.J., and Seals, D.R. (2014). Aerobic exercise and other healthy lifestyle factors that influence vascular aging. Adv. Physiol. Educ. 38, 296–307.
Schuppe, I., Moldéus, P., and Cotgreave, I.A. (1992). Protein-specific S-thiolation in human endothelial cells during oxidative stress. Biochem. Pharmacol. 44, 1757–1764.
Scotland RS, Madhani M, Chauhan S et al. Investigation of vascular responses in endothelial nitric oxide synthase/cyclooxygenase-1 double-knockout mice: key role for endothelium-derived hyperpolarizing factor in the regulation of blood pressure in vivo. (2005) Circulation. 111(6):796-803.
Sélley, E., Kun, S., Szijártó, I.A., Laczy, B., Kovács, T., Fülöp, F., Wittmann, I., and Molnár, G.A. (2014). Exenatide induces aortic vasodilation increasing hydrogen sulphide, carbon monoxide and nitric oxide production. Cardiovasc. Diabetol. 13, 69.
Shinozaki, K., Nishio, Y., Okamura, T., Yoshida, Y., Maegawa, H., Kojima, H., Masada, M., Toda, N., Kikkawa, R., and Kashiwagi, A. (2000). Oral administration of tetrahydrobiopterin prevents endothelial dysfunction and vascular oxidative stress in the aortas of insulin-resistant rats. Circ. Res. 87, 566–573.
Siddiqui, A. (2011). Effects of Vasodilation and Arterial Resistance on Cardiac Output. J. Clin. Exp. Cardiol. 02.
Sindler, A.L., Devan, A.E., Fleenor, B.S., and Seals, D.R. (2014). Inorganic nitrite supplementation for healthy arterial aging. J. Appl. Physiol. Bethesda Md 1985 116, 463–477.
Silva, B.R., Pernomian, L., and Bendhack, L.M. (2012). Contribution of oxidative stress to endothelial dysfunction in hypertension. Front. Physiol. 3, 441.
Song, P., Wu, Y., Xu, J., Xie, Z., Dong, Y., Zhang, M., and Zou, M.-H. (2007). Reactive nitrogen species induced by hyperglycemia suppresses Akt signaling and triggers apoptosis by upregulating phosphatase PTEN (phosphatase and tensin homologue deleted on chromosome 10) in an LKB1-dependent manner. Circulation 116, 1585–1595.
Song, P., Xie, Z., Wu, Y., Xu, J., Dong, Y., and Zou, M.-H. (2008). Protein kinase Czeta-dependent LKB1 serine 428 phosphorylation increases LKB1 nucleus export and apoptosis in endothelial cells. J. Biol. Chem. 283, 12446–12455.
Stamler, J.S., Loh, E., Roddy, M.A., Currie, K.E., and Creager, M.A. (1994). Nitric oxide regulates basal systemic and pulmonary vascular resistance in healthy humans. Circulation 89, 2035–2040.
Su, Y., Liu, X.-M., Sun, Y.-M., Jin, H.-B., Fu, R., Wang, Y.-Y., Wu, Y., and Luan, Y. (2008). The relationship between endothelial dysfunction and oxidative stress in diabetes and prediabetes. Int. J. Clin. Pract. 62, 877–882.
Su, Y., Qadri, S.M., Wu, L., and Liu, L. (2013). Methylglyoxal modulates endothelial nitric oxide synthase-associated functions in EA.hy926 endothelial cells. Cardiovasc. Diabetol. 12, 134.
Talukder MA, Johnson WM, Varadharaj S et al. Chronic cigarette smoking causes hypertension, increased oxidative stress, impaired NO bioavailability, endothelial dysfunction, and cardiac remodeling in mice. (2011) Am J Physiol Heart Circ Physiol. 300(1):H388-96.
Tatham, A.L., Crabtree, M.J., Warrick, N., Cai, S., Alp, N.J., and Channon, K.M. (2009). GTP cyclohydrolase I expression, protein, and activity determine intracellular tetrahydrobiopterin levels, independent of GTP cyclohydrolase feedback regulatory protein expression. J. Biol. Chem. 284, 13660–13668.
Tiefenbacher CP, Chilian WM, Mitchell M et al. Restoration of endothelium-dependent vasodilation after reperfusion injury by tetrahydrobiopterin. (1996) Circulation. 94:1423–1429.
Uruno, A., Sugawara, A., Kanatsuka, H., Kagechika, H., Saito, A., Sato, K., Kudo, M., Takeuchi, K., and Ito, S. (2005). Upregulation of nitric oxide production in vascular endothelial cells by all-trans retinoic acid through the phosphoinositide 3-kinase/Akt pathway. Circulation 112, 727–736.
Vásquez-Vivar J, Martásek P, Whitsett J et al. The ratio between tetrahydrobiopterin and oxidized tetrahydrobiopterin analogues controls superoxide release from endothelial nitric oxide synthase: an EPR spin trapping study. (2002) Biochem J. 362(Pt 3):733-9.
Wang, S., Xu, J., Song, P., Wu, Y., Zhang, J., Chul Choi, H., and Zou, M.-H. (2008). Acute inhibition of guanosine triphosphate cyclohydrolase 1 uncouples endothelial nitric oxide synthase and elevates blood pressure. Hypertension 52, 484–490.
Whitsett, J., Picklo, M.J., and Vasquez-Vivar, J. (2007). 4-Hydroxy-2-nonenal increases superoxide anion radical in endothelial cells via stimulated GTP cyclohydrolase proteasomal degradation. Arterioscler. Thromb. Vasc. Biol. 27, 2340–2347.
de Wijs-Meijler DP, Duncker DJ, Tibboel D, Schermuly RT, Weissmann N, Merkus D, Reiss IKM. Oxidative injury of the pulmonary circulation in the perinatal period: Short- and long-term consequences for the human cardiopulmonary system. Pulm Circ. 2017 1;7(1):55-66. doi: 10.1086/689748. eCollection 2017 Mar.
Wilkinson, I.B., MacCallum, H., Cockcroft, J.R., and Webb, D.J. (2002). Inhibition of basal nitric oxide synthesis increases aortic augmentation index and pulse wave velocity in vivo. Br. J. Clin. Pharmacol. 53, 189–192.
Zhang, W., Han, Y., Meng, G., Bai, W., Xie, L., Lu, H., Shao, Y., Wei, L., Pan, S., Zhou, S., et al. (2014). Direct renin inhibition with aliskiren protects against myocardial ischemia/reperfusion injury by activating nitric oxide synthase signaling in spontaneously hypertensive rats. J. Am. Heart Assoc. 3, e000606.
Zhao, H., Kalivendi, S., Zhang, H., Joseph, J., Nithipatikom, K., Vásquez-Vivar, J., and Kalyanaraman, B. (2003). Superoxide reacts with hydroethidine but forms a fluorescent product that is distinctly different from ethidium: potential implications in intracellular fluorescence detection of superoxide. Free Radic. Biol. Med. 34, 1359–1368.
Zou, M.-H., Hou, X.-Y., Shi, C.-M., Nagata, D., Walsh, K., and Cohen, R.A. (2002). Modulation by peroxynitrite of Akt- and AMP-activated kinase-dependent Ser1179 phosphorylation of endothelial nitric oxide synthase. J. Biol. Chem. 277, 32552–32557.
Zweier JL, Chen CA, Druhan LJ. S-glutathionylation reshapes our understanding of endothelial nitric oxide synthase uncoupling and nitric oxide/reactive oxygen species-mediated signaling. (2011) Antioxid Redox Signal. 14(10):1769-75.